# CLDN17
Type: protein
Organism: Homo sapiens
Identifier: P56750
Protein name: Claudin-17

Curated causal relations that act on it:
- LNX1 (E3 ubiquitin-protein ligase LNX) destabilizes CLDN17 by ubiquitination.
  Evidence (PMID 22889411; in vitro): We used the Ligand of Numb protein X (LNX) family of E3s, a group of PDZ domain-containing RING-type E3 ubiquitin ligases, to demonstrate the feasibility of this strategy. Many potential substrates of LNX E3s were identified. Eight of the nine selected candidates were ubiquitinated in vitro, and two novel endogenous substrates, PDZ-binding kinase (PBK) and breakpoint cluster region protein (BCR), were confirmed in vivo.